4-amino-2,6-dinitrotoluene
Rattus norvegicus, Comparative Toxicogenomics Database, MeSH C035207

4-amino-2,6-dinitrotoluene affects the expression of mRNA:
- Aaas, Abca8, Abcc3, Abcc4, Abce1, Abcf1, Abcf2, Abtb3, Acaa1a, Acaa2, Aco2, Actn3, Adamts7, Adh6, Adprhl1, Adprs, Adsl, Afg3l2, Ahsp, Aimp1, Ak4, Akap5, Akr7a2, Akr7a3, Akt1s1, Aldh1a1, Aldh1b1, Aldh1l1, Aldoa, Alg12, Alg3, Amy2a3, Angptl4, Ankrd39, Anxa7, Ap1g1, Ap1m1, Ap3d1, Aqp2, Aqp8, Arhgap32, Arid3b, Ash2l, Atad1, Atad3a, Ate1, Atf6, Atg7, Atic, Atp2a2, Atp6v0a1, Atp6v0e2, Atp8b2, Bach1, Banf1, Baz1b, Bbx, Bcat2, Bcl7c, Bdkrb2, Bmf, Bop1, Bpifb2, Bpnt1, Brd1, Brf2, Bsn, Bspry, Btbd9, Bysl, C1qc, Cad, Capns1, Ca11, Carm1, Cast, Catsper2, Cavin1, Cbarp, Cblb, Cbr1, Cc2d1b, Ccdc92, Ccl6, Ccr5, Cct2, Cct3, Cct6a, Cd83, Cdc42ep4, Cdc42ep5, Cdk4, Cers5, Chchd6, Chd2, Foxn3, Chmp6, Chordc1, Cirbp, Ckap4, Clcf1, Clip1, Cltb, Cnot4, Comt, Comtd1, Coq8b, Coro1a, Creld1, Creld2, Cryl1, Cse1l, Csnk1e, Cstf3, Cul2, Cyp8b1, Dap, Dapk2, Dcakd, Ddah1, Ddit4l, Ddx18, Ddx21, Ddx24, Ddx39b, Det1, Dhcr7, Dhodh, Dhx36, Disp1, Dkc1, Dlat, Dnajb1, Dnajc11, Dnajc2, Dnm1l, Dph5, Drosha, Dusp13b, Dynll1, Ebna1bp2, Eef2k, Ehmt1, Eif2ak2, Eif2b2, Eif2b3, Eif2s1, Eif3b, Eif4a1, Elp6 (PMID 21346803)
- Eng, Ep400, Epas1, Ephx1, Ercc1, Eya3, Farsb, Fat1, Fbxo21, Fcer2, Fcgr3a, Fdps, Fdxr, Fech, Fkbp11, Fkbp8, Flot1, Fnbp1, Ftsj1, Ftsj3, G6pd, Gaa, Gapdh, Gars1, Gart, Gbp2, Gclc, Gdf15, Ggt1, Gnl3l, Gosr2, Gpat4, Gpi, Gpn2, Grb7, Grin2c, Grm2, Grm3, Gsr, Gss, Gstm1, Gstm4, Gstp1, Gtf2h1, Gtf3a, Gtpbp4, Gzmb, Gzmc, H1f0, H1f4, H4c8, Hbe2, Hck, Hcn2, Hdac10, Hdc, Heatr1, Hemk1, Hes6, Hgh1, Hk3, Hmgb1, Hmgcr, Hmox1, Hopx, Hsp90aa1, Hsp90ab1, Hsp90b1, Hspa8, Hspb1, Hspb8, Hspbp1, Hspd1, Hsph1, Htatip2, Iars1, Icam1, Ide, Ifrd2, Ift81, Ihh, Il17rb, Il1b, Il6r, Ilf2, Ilf3, Impdh1, Impdh2, Ipo13, Ipo4, Irf2, Irf5, Irf9, Irgm, Itpr1, Jmjd6, Katnal1, Kcnh3, Kctd5, Kdm6b, Keap1, Glyatl2, Kif3b, Kifap3, Klc1, Klhl2, Krt18, Krt8, Lama3, Lama5, Larp1, Lmna, Lpxn, Lrfn3, Lrrc8c, Lsp1, Ltb, Ly86, Macroh2a1, Mafg, Map3k1, Mb, Mbd3, Mcm7, Mfn2, Mgst2, Mlh3, Mocs1, Mrpl12, Mrpl24, Mrpl38, Mrpl4, Mrpl40, Mrps18b, Mrps27, Ms4a6a, Ms4a6b, Msh5, Mt1a, Mtmr2, Mtmr9, Mtss1, Mvd, Mybbp1a, Myh7b, Myo1e, Myo1f, Naa10, Naa15, Nadsyn1 (PMID 21346803)
- Nap1l1, Nat8, Ncor2, Ndufaf4, Nek4, Nek6, Nek8, Nelfe, Nfia, Nfib, Egfl8, Nle1, Nme6, Nol8, Nol9, Nhp2, Nolc1, Nop56, Np4, Npepps, Nqo1, Nr0b2, Nr1i3, Nrros, Nsfl1c, Nsun5, Nt5dc2, Nutf2, Nuak2, Nudt7, Nup153, Nup205, Nup210, Oat, Odc1, Or10d1g, Or2d36b, Or2t48e, Or52a5, Or8g52, Or9i1b, Osbp, Osgin1, Pa2g4, Pabpc4, Panx2, Papss1, Parp1, Parp16, Pars2, Pcgf1, Pdap1, Pdcd11, Pde4dip, Pdia4, Pdia5, Pdlim5, Pef1, Pigl, Pigv, Pir, Pitrm1, Pla2g2e, Plaat3, Plac8, Plek2, Plekha6, Plk3, Plpp2, Plxna2, Polr2m, Polr3c, Polr3d, Pomgnt1, Ppfibp2, Ppil3, Ppm1g, Ppp1r14b, Ppp2r1a, Ppp3ca, Prdx6, Prkag3, Prkca, Prkce, Prkcz, Prmt5, Prpf19, Psmc4, Pter, Ptger3, Ptges2, Ptprh, Pttg1, Pus1, Pvr, Pwp1, Pxylp1, Pycard, Qrsl1, Qtrt1, Rab10, Rabggta, Rac1, Rae1, Raf1, Ralgapa1, Raph1, Rarres1, Rasd2, Rbm19, Rcan2, Rcc1l, Rcc2, Rcor1, Rcor2, Reep6, Rexo2, Rgs11, Rhbdf1, Rhbg, Ribc1, Rin2, Riok3, Riox2, Ropn1, Rpf2, Rpl37, Rpp38, Rps5, Rsbn1, RT1-Da, RT1-S3, RT1-T24-1, Rtp4, Runx3, Ruvbl1, Ruvbl2, S100g, Sacs, Sart1, Sbno1, Scgb1a1, Scly, Scnn1a, Sdad1, Selenbp1, Senp3, Serpina6, Set, Sf1 (PMID 21346803)
- Sf3a1, Sf3b4, Sfpq, Sfxn4, Shmt2, Sin3a, Slc18a3, Slc19a1, Slc27a4, Slc30a6, Slc3a2, Slc41a1, Slc41a2, Slc4a2, Slc4a4, Slpi, Smarca2, Smc1a, Smyd5, Snrpa, Snx27, Sphk2, Spn, Sptan1, Sqstm1, Srfbp1, Srm, Stau1, Stip1, Stk35, Stxbp5, Styxl1, Supt6h, Sympk, Syt5, Tarbp2, Tbl1x, Tbrg4, Tcea3, Tcp1, Tdrd3, Tent4b, Tfb1m, Tfg, Tfrc, Tgm1, Thap12, Thap7, Thop1, Thtpa, Timm9, Tiparp, Tmem69, Tmem97, Tmod4, Tnfaip1, Tomm40, Tp53, Tpp2, Trak2, Trim28, Trim37, Trim69, Trmt1, Trmt2a, Trub1, Tsen2, Tsku, Ttll12, Tuba1c, Txnrd1, Tymp, Ubl7, Ubqln4, Ugdh, Ugp2, Ugt1a2, UGT1A6, Umps, Usp10, Usp14, Usp39, Usp7, Utp14a, Utp4, Vars2, Vdac1, Vegfb, Wars1, Wdr12, Dcaf4, Wdr36, Wdr46, Wnk1, Wnt2, Xpo1, Xrcc5, Xrn1, Yars1, Yars2, Ywhag, Zbtb16, Zbtb43, Zc3h7b, Zc3h8, Zdhhc23, Zdhhc7, Zfp692, Zmym3, Zfp593, Zscan21, Zswim3, Zwint (PMID 21346803)
